Generation of chemical diversity by cyanobactin pathways
Metabolic model for diversity-generating biosynthesis. Ma. Diarey Tianero, et al. Proc Natl Acad Sci U S A. 2016 Feb 16;113(7):1772-1777. PMC4763782, F1

Generation of chemical diversity by cyanobactin pathways. (A) Biosynthesis of cyanobactins by the tru pathway. The relationship between the precursor peptide recognition sequence and the relevant enzyme is shown by color. For example, the TruA protease recognition sequence is shown in blue. “X” indicates regions that can be highly variable. Because these elements are progressively cleaved during biosynthesis, the substrate for each ensuing enzymatic step is progressively different in structure (). (B) Representative natural coral reef compounds produced in this study.
